CIMIP2C (Homo sapiens): relations recorded in Comparative Toxicogenomics Database

CIMIP2C is affected by 4,4'-sulfonyldiphenol [PMID 30616060, 31601247]; Aflatoxin B2 alpha [PMID 30157460]; N(alpha)-methyl-L-tryptophan [PMID 31054353]; aflatoxin B1 [PMID 27153756]; benzo[a]pyrene [PMID 27901495, 30157460]; benzo[e]pyrene [PMID 30157460]; fulvestrant [PMID 31601247]; methapyrilene [PMID 30157460]; silicon dioxide [PMID 25895662]; temozolomide [PMID 31758290]; zoledronic acid [PMID 24714768].